vestipitant
Homo sapiens, Comparative Toxicogenomics Database, MeSH C534550

Interactions in context:
- vestipitant binds to and results in decreased activity of TACR1 protein (PMID 21229983)
